EC 3.6.3.51: mitochondrial protein-transporting ATPase (BRENDA)
Reaction: ATP + H2O = ADP + phosphate
Class: Hydrolases > Acting on acid anhydrides > Acting on acid anhydrides to catalyse transmembrane movement of substances
Synonyms: cpHsc70-1, cpHsc70-2, DnaK, DnaK chaperone, Hsc70 ATPase, Hsp70, HSP70 ATPase, Hsp70 chaperone, inner mitochondrial membrane preprotein translocase, matrix heat shock protein 70, matrix heat shock protein Hsp70, mhsp70, mitochondrial heat shock protein 70, mitochondrial heat-shock protein 70, mitochondrial hsp70, mitochondrial Hsp70 chaperone Ssc1, mitochondrial presequence translocase, mitochondrial protein-transporting ATPase, mitochondrial TIM23 preprotein translocase, More, mortalin/mtHsp70, mtHSP70, mtHsp70-ATP complex, PAM, PAM18, preprotein-binding matrix heat shock protein 70, protein translocase, Ssc1, TIM protein complex, Tim23 channel, TOM complex, TOM protein complex, translocase of the mitochondrial outer membrane